A compound

[Properties]
* Formula: C15H10O4
* Exact mass: 254.0579
* Mol weight: 254.24

[Classification]
* Lipids > PK  Polyketides > PK12 Flavonoids > PK1211 Flavones and Flavonols
* Phytochemical compounds > Flavonoids > Flavonoids > Flavones

Name of this compound: 4',6-Dihydroxyflavone
KEGG compound C14344

[Cross-references]
* CAS: 63046-09-3
* PubChem: 17395344
* KNApSAcK: C00003799
* NIKKAJI: J354.019G
